Organism: Homo sapiens
Type: enzyme
EC: 1.3.1.93
Location: Endoplasmic reticulum membrane; Multi-pass membrane protein
General function: Involved in oxidoreductase activity, acting on the CH-CH group of donors
Specific function: Reduces trans-2,3-stearoyl-CoA to stearoyl-CoA of long and very long chain fatty acids.
Domains: Steroid_dh (PF02544)

## Reactions
A very-long-chain acyl-CoA+NADP = a very-long-chain trans-2,3-dehydroacyl-CoA+NADPH (experimental data)

## Pathways
Biosynthesis of unsaturated fatty acids (map01040); Fatty acid elongation (map00062)

## Associated metabolites
Stearoyl-CoA; NADP; NADPH

## Gene Ontology
Biological process: fatty acid elongation; very long-chain fatty acid biosynthetic process; triglyceride biosynthetic process; long-chain fatty-acyl-CoA biosynthetic process
Cellular component: integral to endoplasmic reticulum membrane
Component: cell part; intracellular part; cytoplasm; integral to membrane; intrinsic to membrane; membrane part
Function: oxidoreductase activity; oxidoreductase activity, acting on the ch-ch group of donors; catalytic activity
Molecular function: oxidoreductase activity, acting on the CH-CH group of donors
Process: metabolic process; primary metabolic process; lipid metabolic process

## References
PMID 14702039, PMID 15489334, PMID 19608861, PMID 9653160, PMID 12482854

Protein: Very-long-chain enoyl-CoA reductase (gene TECR, UniProt Q9NZ01, HMDBP09218, locus 19p13.12); also called Synaptic glycoprotein SC2, TER, Trans-2,3-enoyl-CoA reductase